Reaction: H2O + cis-Homo(4)-aconitate <-> Homo(4)-isocitrate (SABIO-RK)

Methanocaldococcus jannaschii: homoaconitate hydratase (EC 4.2.1.36), hacA (Q58409), hacB (Q58667), hacB (Q58667). Source: Methanogen homoaconitase catalyzes both hydrolyase reactions in coenzyme B biosynthesis (PMID 18765671).
  H2O + cis-Homo(4)-aconitate => Homo(4)-isocitrate
  values for wildtype MJ1003, MJ1271, pH 9.0, 60.0 °C: Km(cis-Homo(4)-aconitate) 0.000175 M, kcat(cis-Homo(4)-aconitate) 5.6 s^-1, kcat/Km(cis-Homo(4)-aconitate) 3.2e+04 M^-1 s^-1